Reaction: 1-14:0-2-lysophosphatidylcholine (MNXM1091648) + (9Z,12Z,15Z)-octadecatrienoyl-CoA (MNXM1104785) = Phosphatidylcholine(14:0/18:3(9Z,12Z,15Z)) (MNXM1093708) + CoA (MNXM727276)
Not balanced or not checked.
Compounds:
- 1-14:0-2-lysophosphatidylcholine (MNXM1091648; biggM:1agpc140)
- (9Z,12Z,15Z)-octadecatrienoyl-CoA (MNXM1104785; chebi:74034), C39H60N7O17P3S, charge -4, SMILES CC/C=C\C/C=C\C/C=C\CCCCCCCC(=O)SCCNC(=O)CCNC(=O)[C@H](O)C(C)(C)COP(=O)([O-])OP(=O)([O-])OC[C@H]1O[C@@H](N2C=NC3=C2N=CN=C3N)[C@H](O)[C@@H]1OP(=O)([O-])[O-]
- Phosphatidylcholine(14:0/18:3(9Z,12Z,15Z)) (MNXM1093708; biggM:pc140183n3)
- CoA (MNXM727276; chebi:57287), C21H32N7O16P3S, charge -4, SMILES CC(C)(COP(=O)([O-])OP(=O)([O-])OC[C@H]1O[C@@H](N2C=NC3=C2N=CN=C3N)[C@H](O)[C@@H]1OP(=O)([O-])[O-])[C@@H](O)C(=O)NCCC(=O)NCCS

The same reaction in each source database:
- BiGG: Coenzyme A + Phosphatidylcholine(14:0/18:3(9Z,12Z,15Z)) = Alpha-Linolenoyl-CoA + 1-14:0-2-lysophosphatidylcholine

Names: 2-lysophosphatidylcholine O-acyl transferase (14:0/18:3(9Z,12Z,15Z))

Source identifiers: BiGG LPCAT_MYRS_ALNA_sn2_c
MetaNetX MNXR159285
